Pathway figure: Dual Effect of the BMP9–ALK1 Pathway in Blood Vessels: An Opportunity for Cancer Therapy Improvement?
Paper: The Dual Effect of the BMP9–ALK1 Pathway in Blood Vessels: An Opportunity for Cancer Therapy Improvement?. Blanca Ayuso-Íñigo, et al. Cancers (Basel). 2021 Nov;13(21):5412. PMC8582496, F4
Text mining of the figure suggests these Homo sapiens genes: SMAD5, SMAD1, ID1

Caption: BMP9 effects beyond the endothelium. BMP9 can produce cellular effects in non-endothelial cells as numerous studies have shown in tumor cells or fibroblasts. (A) BMP9 enhances tumor cell survival in several cancer cell types due to the activation of the Smad1/5/8 pathway through ALK2 receptor (left panel). Apart from Smad1/5/8, other non-canonical pathways such as p38 are activated. In different tumoral cell lines, BMP9 induces an anti-proliferative effect by activating the Smad1/5 pathway through the ALK1 receptor (right panel). (B) BMP9 can induce responses in fibroblast-like cells, such as CAFs, in which BMP9 promotes Id1 expression through the ALK1-Smad1/5/8 pathway (left panel). In MEFs, BMP9 induces a profibrotic program through both Smad1/5/8 and Smad2/3 pathways (right panel). Created with BioRender.com, accessed on 17 October 2021.
